MNXR207087: reaction in the MetaNetX namespace

Reaction: 22:6 Cholesteryl ester (MNXM1506809) [side 1] = 22:6 Cholesteryl ester (MNXM1506809) [side 2]
Mass and charge balanced. Transport between compartments.
Compounds:
- 22:6 Cholesteryl ester (MNXM1506809; hmdb:HMDB0245627), C49H76O2, charge 0, SMILES CCC=CCC=CCC=CCC=CCC=CCC=CCCC(=O)OC1CCC2(C)C(=CCC3C2CCC2(C)C(C(C)CCCC(C)C)CCC32)C1

The same reaction in each source database:
- VMH XOLEST226_HSte: Cholesteryl Docosahexanoate, Cholesterol-Ester (22:6, Delta 4,7,10,13,16,19) [extracellular] => Cholesteryl Docosahexanoate, Cholesterol-Ester (22:6, Delta 4,7,10,13,16,19) [cytosol]
- VMH XOLEST226tl: Cholesteryl Docosahexanoate, Cholesterol-Ester (22:6, Delta 4,7,10,13,16,19) [cytosol] => Cholesteryl Docosahexanoate, Cholesterol-Ester (22:6, Delta 4,7,10,13,16,19) [lysosome]
